# HSV US11 to PKR-eIF2alpha signaling pathway
KEGG network element N00573, Homo sapiens
Type: Pathogen

[Definition]
US11 -| EIF2AK2

[Steps]
Step 1: US11 inhibits EIF2AK2.

[Perturbants]
K19438 (US11)  US11; HSV1 RNA-binding protein

[Genes]
EIF2AK2; eukaryotic translation initiation factor 2 alpha kinase 2 (GeneID 5610)

[Network maps]
Herpes simplex virus 1 (HSV-1) (nt06168)

[Pathways]
Herpes simplex virus 1 infection (hsa05168)

[Diseases]
Herpes simplex virus infection (H00365)

[References]
Poppers J et al. Inhibition of PKR activation by the proline-rich RNA binding domain of the herpes simplex virus type 1 Us11 protein. J Virol 74:11215-21 (2000) doi:10.1128/jvi.74.23.11215-11221.2000
Leib DA. Counteraction of interferon-induced antiviral responses by herpes simplex viruses. Curr Top Microbiol Immunol 269:171-85 (2002) doi:10.1007/978-3-642-59421-2_11
Lussignol M et al. The herpes simplex virus 1 Us11 protein inhibits autophagy through its interaction with the protein kinase PKR. J Virol 87:859-71 (2013) doi:10.1128/JVI.01158-12
Walsh D and Mohr I. Viral subversion of the host protein synthesis machinery. Nat Rev Microbiol 9:860-75 (2011) doi:10.1038/nrmicro2655
